MNXR169835: reaction in the MetaNetX namespace

Reaction: reduced [NADPH--hemoprotein reductase] (MNXM1090405) + (9Z,12Z)-octadecadienoate (MNXM1108069) + O2 (MNXM735438) = oxidized [NADPH--hemoprotein reductase] (MNXM1090406) + 11-hydroxy-(9Z,12Z)-octadecadienoate (MNXM163101) + H2O (WATER)
Not balanced or not checked.
Compounds:
- reduced [NADPH--hemoprotein reductase] (MNXM1090405; rheaG:11964)
- (9Z,12Z)-octadecadienoate (MNXM1108069; chebi:30245), C18H31O2, charge -1, SMILES CCCCC/C=C\C/C=C\CCCCCCCC(=O)[O-]
- O2 (MNXM735438; chebi:15379), O2, charge 0, SMILES O=O
- oxidized [NADPH--hemoprotein reductase] (MNXM1090406; rheaG:11965)
- 11-hydroxy-(9Z,12Z)-octadecadienoate (MNXM163101; chebi:136522), C18H31O3, charge -1, SMILES CCCCC/C=C\C(O)/C=C\CCCCCCCC(=O)[O-]
- H2O (WATER; mnx:WATER), H2O, charge 0, SMILES [H]O[H]

The same reaction in each source database:
- Rhea 52284: (9Z,12Z)-octadecadienoate + reduced [NADPH--hemoprotein reductase] + O2 = 11-hydroxy-(9Z,12Z)-octadecadienoate + oxidized [NADPH--hemoprotein reductase] + H2O + H(+)
